GMP biosynthesis via salvage pathway in Pasteurella multocida (strain Pm70)

Class: Purine metabolism

Sub-pathway: GMP from guanine
Step 1 of 1: Xanthine-guanine phosphoribosyltransferase, gene gpt (PM1369), UniProt Q9CL73, EC 2.4.2.-, 2.4.2.22
  guanine + 5-phospho-alpha-D-ribose 1-diphosphate => GMP + diphosphate [RHEA:25424]
  xanthine + 5-phospho-alpha-D-ribose 1-diphosphate => XMP + diphosphate [RHEA:10800]
  hypoxanthine + 5-phospho-alpha-D-ribose 1-diphosphate => IMP + diphosphate [RHEA:17973]
  Cofactors: Mg(2+)
  Location: Cell inner membrane; Peripheral membrane protein
  Evidence for the pathway: by sequence model
